microRNA: hsa-miR-3908
Species: Homo sapiens
Database: miRTarBase
Content: experimentally tested microRNA to target interactions; genes are those of the organism named

Weak evidence from HITS-CLIP, PMID 19536157 (2):
- FAM13A (family with sequence similarity 13 member A)
- ZNF706 (zinc finger protein 706)

Weak evidence from HITS-CLIP, PMID 23313552 (4):
APP BAHD1 MGLL NRIP1

Weak evidence from HITS-CLIP, PMID 23824327 (6):
GAN, SLC35B3, ACSBG1, ANO6, ABLIM1, RBBP4

Weak evidence from HITS-CLIP, PMID 24906430 (1):
KCNIP3

Weak evidence from HITS-CLIP, PMID 27418678 (1):
- DDX21 (DExD-box helicase 21)

Weak evidence from PAR-CLIP, HITS-CLIP, PMID 21572407 (1):
MIS18BP1

Weak evidence from PAR-CLIP, PMID 20371350 (4):
- ZNF689 (zinc finger protein 689)
- ZBTB16 (zinc finger and BTB domain containing 16)
- FOXJ3 (forkhead box J3)
- FOXK1 (forkhead box K1)

Weak evidence from PAR-CLIP, PMID 21572407 (12):
CDK17 FANCM FBXL20 ING1 LCLAT1 LIN7C PDZD8 RBM7 SCD SLC5A3 VKORC1L1 WIPI2

Weak evidence from PAR-CLIP, PMID 22012620 (4):
- AGO2 (argonaute RISC catalytic component 2)
- TGIF1 (TGFB induced factor homeobox 1)
- TOR1AIP1 (torsin 1A interacting protein 1)
- TRIM71 (tripartite motif containing 71)

Weak evidence from PAR-CLIP, PMID 23446348 (8):
- CASK (calcium/calmodulin dependent serine protein kinase)
- CREBL2 (cAMP responsive element binding protein like 2)
- CRKL (CRK like proto-oncogene, adaptor protein)
- DHX33 (DEAH-box helicase 33)
- GRPEL2 (GrpE like 2, mitochondrial)
- IL6ST (interleukin 6 cytokine family signal transducer)
- PLRG1 (pleiotropic regulator 1)
- SETBP1 (SET binding protein 1)

Weak evidence from PAR-CLIP, PMID 23592263 (13):
EOGT, LYSMD3, MTMR4, ABL2, EIF1AX, NAA25, C5orf24, TRIM44, TAOK1, FIGN, METTL21A, CPEB2, RGMB

Weak evidence from PAR-CLIP, PMID 24398324 (4):
ABCF2 LRIG2 ATG9A HSPA4L

Weak evidence from PAR-CLIP, PMID 26701625 (4):
C22orf39 CBX5 GATAD2A SESN1

Weak evidence from PAR-CLIP, PMID 27292025 (1):
- BNC2 (basonuclin zinc finger protein 2)
